Visual signal transduction: Rods

Organism: Homo sapiens
Source: NCI-Nature Pathway Interaction Database rhodopsin_pathway

Steps (the source gives no order; links and order are inferred where one step's product is used by another), forming a cycle whose starting point here is arbitrary:

1. Complex assembly
Inputs: Metarhodopsin II/Transducin {active}
Outputs: GNB1/GNGT1 + GNAT1/GTP {active} + Metarhodopsin II {active}
Where:
  Metarhodopsin II/Transducin {active} = complex of GNGT1 {S-farnesyl-L-cysteine}, RHO, all-trans-retinal, GDP, GNAT1 {N-acetyl-L-methionine at 1}, GNB1
  GNB1/GNGT1 = complex of GNGT1, GNB1
  GNAT1/GTP {active} = complex of GNAT1 {active}, GTP
  Metarhodopsin II {active} = complex of RHO, all-trans-retinal
Leads to: step 5, step 4, step 6, step 13, step 2

2. Complex assembly
Inputs: 2 GNAT1/GTP {active} + PDE6 {active, form 1}
Outputs: PDE6G/GNAT1/GTP {active} + PDE6A/B {active}
Where:
  PDE6 {active, form 1} = complex of PDE6A {S-farnesyl-L-cysteine}, PDE6B {S-geranylgeranyl-L-cysteine}, 2 PDE6G
  PDE6G/GNAT1/GTP {active} = complex of 2 PDE6G, 2 GNAT1 {active}, 2 GTP
  PDE6A/B {active} = complex of PDE6A, PDE6B
References, PMID: 11683629
Leads to: step 16, step 3

3. Complex assembly
Inputs: PDE6G/GNAT1/GTP {active} + PDE6A/B {active}
Outputs: PDE6 {active, form 2} + Phosphate + 2 GNAT1/GDP {inactive}
Enzyme or catalyst: RGS9-1/Gbeta5/R9AP
Where:
  PDE6 {active, form 2} = complex of PDE6A, 2 PDE6G, PDE6B
  GNAT1/GDP {inactive} = complex of GDP, GNAT1 {N-acetyl-L-methionine at 1}
  RGS9-1/Gbeta5/R9AP = complex of RGS9-1 {O-phospho-L-serine at 427, O-phospho-L-serine at 428}, R9AP (RGS9BP), Gbeta5 (GNB5)
References, PMID: 11601986, 15488178
Leads to: step 4

4. Complex assembly
Inputs: GNB1/GNGT1 + GNAT1/GDP {inactive}
Outputs: Transducin {inactive}
Where:
  Transducin {inactive} = complex of GNGT1 {S-farnesyl-L-cysteine}, GDP, GNAT1 {N-acetyl-L-methionine at 1}, GNB1
Leads to: step 5

5. Complex assembly
Inputs: Metarhodopsin II {active} + Transducin {inactive}
Outputs: Metarhodopsin II/Transducin {active}
Leads to: step 1

6. Complex assembly
Inputs: Metarhodopsin II {active}
Outputs: RHO + all-trans-retinal
Leads to: step 7

7.
Inputs: all-trans-retinal
Outputs: all-trans-retinol
Enzyme or catalyst: RDH12 [plasma membrane]
Leads to: step 8

8.
Inputs: all-trans-retinol + Lecithin
Outputs: all-trans-retinylester + 2-acylglycerophosphocholine
Enzyme or catalyst: Lecithin Retinol Acyl Transferase (LRAT)
Leads to: step 9

9.
Inputs: all-trans-retinylester
Outputs: 11-cis-retinol
Enzyme or catalyst: RPE65 {S-palmitoyl-L-cysteine at 231, S-palmitoyl-L-cysteine at 329, S-palmitoyl-L-cysteine at 330} [plasma membrane]
References, PMID: 15186777
Leads to: step 10

10.
Inputs: 11-cis-retinol
Outputs: 11-cis-retinal
Enzyme or catalyst: RDH5
Leads to: step 11

11. Complex assembly
Inputs: 11-cis-retinal + RHO {N-acetyl-L-methionine at 1, N4-glycosyl-L-asparagine at 2, N4-glycosyl-L-asparagine at 15, S-palmitoyl-L-cysteine at 322, S-palmitoyl-L-cysteine at 323}
Outputs: Rhodopsin {inactive}
Where:
  Rhodopsin {inactive} = complex of RHO {N-acetyl-L-methionine at 1, N4-glycosyl-L-asparagine at 2, N4-glycosyl-L-asparagine at 15, S-palmitoyl-L-cysteine at 322, S-palmitoyl-L-cysteine at 323}, 11-cis-retinal
Leads to: step 12

12.
Inputs: Rhodopsin {inactive}
Outputs: Metarhodopsin II {active}
Activators (+): the process absorption of light
Leads to: step 5, step 6, step 13

13.
Inputs: ATP + Metarhodopsin II {active}
Outputs: Metarhodopsin II {inactive} + ADP
Enzyme or catalyst: GRK1
Where:
  Metarhodopsin II {inactive} = complex of RHO {O-phospho-L-serine at 334, O-palmitoyl-L-threonine at 336, O-phospho-L-threonine at 338, O-phospho-L-threonine at 340, O-phospho-L-threonine at 342, O-phospho-L-serine at 343}, all-trans-retinal
References, PMID: 3014340
Leads to: step 14

14. Complex assembly
Inputs: Arrestin (SAG) + Metarhodopsin II {inactive}
Outputs: Metarhodopsin II/Arrestin {inactive}
Where:
  Metarhodopsin II/Arrestin {inactive} = complex of RHO {O-phospho-L-serine at 334, O-palmitoyl-L-threonine at 336, O-phospho-L-threonine at 338, O-phospho-L-threonine at 340, O-phospho-L-threonine at 342, O-phospho-L-serine at 343}, Arrestin (SAG), all-trans-retinal
References, PMID: 7781061, 9169442
Leads to: step 15

15. Complex assembly
Inputs: Metarhodopsin II/Arrestin {inactive}
Outputs: Arrestin (SAG) + RHO + all-trans-retinal
Enzyme or catalyst: phospho-opsin phosphatase
Leads to: step 7, step 14

16.
Inputs: cGMP/CNG Channel {active}
Outputs: CNG Channel {inactive} + GMP (4 units)
Enzyme or catalyst: PDE6A/B {active} | PDE6G/GNAT1/GTP {active}
Where:
  cGMP/CNG Channel {active} = complex of 3 CNGA1, 4 cGMP, CNGB1
  CNG Channel {inactive} = complex of 3 CNGA1, CNGB1

17. Complex assembly
Inputs: GCAP Family/Ca ++ {inactive} [cytoplasm]
Outputs: Ca2+ [cytoplasm] + GCAP Family {active}
Where:
  GCAP Family/Ca ++ {inactive} = complex of GCAP Family, Ca ++
  GCAP Family = any of GUCA1A, GUCA1C, GUCA1B
  GCAP Family {active} = any of GUCA1A, GUCA1C, GUCA1B
Leads to: step 20, step 18

18. Complex assembly
Inputs: GCAP Family {active} + GC2 (GUCY2F)
Outputs: GC2/GCAP Family {active}
Where:
  GC2/GCAP Family {active} = complex of GCAP Family, GC2 (GUCY2F)
Leads to: step 19

19.
Inputs: GTP
Outputs: cGMP
Enzyme or catalyst: GC2/GCAP Family {active}

20. Complex assembly
Inputs: GCAP Family {active} + GC1 (GUCY2D)
Outputs: GC1/GCAP Family {active, form 2}
Where:
  GC1/GCAP Family {active, form 2} = complex of GC1 (GUCY2D), GCAP Family

21. Transport
Inputs: Ca2+ [extracellular region]
Outputs: Ca2+ [cytoplasm]
Enzyme or catalyst: cGMP/CNG Channel {active}

22. Transport
Inputs: Na + (4 Units) [extracellular region]
Outputs: Na + (4 Units) [cytoplasm]
Enzyme or catalyst: NCKX1 (SLC24A1)
Where:
  Na + (4 Units) = complex of 4 Na +

23. Transport
Inputs: Ca2+ [cytoplasm] + K + [cytoplasm]
Outputs: Ca2+ [extracellular region] + K + [extracellular region]
Enzyme or catalyst: NCKX1 (SLC24A1)

24. Transport
Inputs: Na + [extracellular region]
Outputs: Na + [cytoplasm]
Enzyme or catalyst: cGMP/CNG Channel {active}

25.
Inputs: GTP
Outputs: cGMP
Enzyme or catalyst: GC1/GCAP Family {active, form 1}
Where:
  GC1/GCAP Family {active, form 1} = complex of GCAP Family, GC1 (GUCY2D) {N-myristoyl-glycine at 2}
References, PMID: 9571173

Members (24): CNGA1, GNAT1, GNB1, GNB5, GNGT1, GRK1, GUCA1A, GUCA1B, GUCA1C, GUCY2D, GUCY2F, LRAT, PDE6A, PDE6B, PDE6G, Q9UMG2, RDH12, RDH5, RGS9, RGS9BP, RHO, RPE65, SAG, SLC24A1